RHEA:21264: glycolate dehydrogenase

Enzyme classification: EC 1.1.99.14, glycolate dehydrogenase
Equation: glycolate + A = glyoxylate + AH2
Left side:
- glycolate: CHEBI:29805; formula C2H3O3, charge -1; SMILES O=C([O-])CO
- A [hydrogen acceptor]: CHEBI:13193; formula R, charge 0; SMILES *
Right side:
- glyoxylate: CHEBI:36655; formula C2HO3, charge -1; SMILES O=CC(=O)[O-]
- AH2 [hydrogen donor]: CHEBI:17499; formula H2R, charge 0; SMILES [H]*[H]
Reaction SMILES (left to right): O=C([O-])CO.*>>[H]C(=O)C(=O)[O-].[H]*[H]
Status: approved, chemically balanced.
Gene Ontology function: GO:0019154 glycolate dehydrogenase activity
Cross-references: EcoCyc GLYCOLATEDEHYDRO-RXN; MetaCyc GLYCOLATEDEHYDRO-RXN; KEGG R00476

Enzymes curated in Swiss-Prot (6 proteins, 3 organisms):
- Escherichia coli (strain K12): glcD, Glycolate oxidase subunit GlcD (P0AEP9; physiological direction left-to-right; experimental; PMID:4557653, PMID:8606183); glcE, Glycolate oxidase subunit GlcE (P52073; physiological direction left-to-right; experimental; PMID:4557653, PMID:8606183); glcF, Glycolate oxidase iron-sulfur subunit (P52074; physiological direction left-to-right; experimental; PMID:4557653, PMID:8606183)
- Bacillus subtilis (strain 168): glcF, Probable glycolate oxidase iron-sulfur subunit (P94534; by similarity); glcD, Glycolate oxidase subunit GlcD (P94535; by similarity)
- Escherichia coli O6:H1 (strain CFT073 / ATCC 700928 / UPEC): glcD, Glycolate oxidase subunit GlcD (P0AEQ0; physiological direction left-to-right; by similarity)

Literature: PMID:4557653
